COP1 (Transducin/WD40 repeat-like superfamily protein)
Arabidopsis thaliana, UbiBrowser, known E3 ligase substrates

E3 family: Other

Substrates (11):
- CO (B-box type zinc finger protein with CCT domain-containing protein): PMID 22199232
- CRY1 (cryptochrome 1): The signaling mechanism of Arabidopsis CRY1 involves direct interaction with COP1.; PMID 11752373
- GI (gigantea protein (GI)): PMID 22199232
- HFR1 (basic helix-loop-helix (bHLH) DNA-binding superfamily protein): PMID 22199232
- HY5 (Basic-leucine zipper (bZIP) transcription factor family protein): PMID 22199232
- HYH (HY5-homolog): PMID 22199232
- LAF1 (myb domain protein 18): PMID 22199232
- MYB21 (myb domain protein 21): PMID 22199232
- PHYA (phytochrome A): PMID 22199232
- PIL5 (phytochrome interacting factor 3-like 5): PMID 26037329
- PIL6 (phytochrome interacting factor 3-like 6): Furthermore, COP1 and SPA proteins stabilize PIF5 in the dark, but promote the ubiquitination and degradation of PIF5 in response to red light through the 26S proteasome pathway; PMID 30144338
